Regulon: RbsR regulon
Species: Staphylococcus carnosus subsp. carnosus TM300
Database: RegPrecise 3
Biological process: Ribose utilization
Effector: Ribose
Regulator family: LacI
Regulator locus tag: Sca_2423
Regulog: RbsR - Staphylococcaceae
Regulator type: Transcription factor
Regulation mode: repressor
Size: 3 genes in 1 operons
Method: comparative genomics reconstruction; positions are relative to the first gene's start codon

Regulated operons:
Operon rbsU-rbsD-rbsK
  Site: TTAGTAAAACGTTTTACTAA at -63 (score 7.6)
  rbsU (Sca_2421): Putative ribose uptake protein RbsU, GRP transporter family (TC 2.A.7.5)
  rbsD (Sca_2420): D-ribose pyranase (D-ribose mutarotase) (EC 5.5.1.n1)
  rbsK (Sca_2419): Ribokinase (EC 2.7.1.15)
